Regulon: NrdR regulon
Species: Corynebacterium kroppenstedtii DSM 44385
Database: RegPrecise 3
Biological process: Deoxyribonucleotide biosynthesis
Effector: Deoxyribonucleotides
Regulator family: NrdR
Regulator locus tag: ckrop_1087
Regulog: NrdR - Corynebacteriaceae
Regulator type: Transcription factor
Regulation mode: repressor
Size: 3 genes in 1 operons
Method: comparative genomics reconstruction; positions are relative to the first gene's start codon

Regulated operons:
Operon nrdH-nrdI-nrdE
  Site: TTACTACATATAGTGG at -202 (score 4.6)
  nrdH (ckrop_1413): Glutaredoxin-like protein NrdH, required for reduction of Ribonucleotide reductase class Ib
  nrdI (ckrop_1412): Ribonucleotide reduction protein NrdI
  nrdE (ckrop_1411): Ribonucleotide reductase of class Ib (aerobic), alpha subunit (EC 1.17.4.1)
